superpathway of Clostridium acetobutylicum acidogenic fermentation

Organisms with evidence: Salmonella enterica subsp. enterica serovar Typhimurium str. LT2, Acetoanaerobium sticklandii, Escherichia coli str. K-12 substr. MG1655, Thermotoga maritima, Clostridium acetobutylicum ATCC 824, Chlamydomonas reinhardtii, Clostridium kluyveri, Mycoplasmoides pneumoniae M129, Methanosarcina thermophila, Fructilactobacillus sanfranciscensis, Clostridium acetobutylicum, Paracoccus denitrificans, Roseovarius nubinhibens ISM, Sulfurisphaera tokodaii str. 7, Methanothermobacter thermautotrophicus str. Delta H, Trichomonas vaginalis, Hydrogenobacter thermophilus, Pyrococcus furiosus, Methanococcus maripaludis, Pseudomonas simiae, Homo sapiens, Enterococcus faecalis, Cupriavidus necator, Metallosphaera sedula, Cereibacter sphaeroides, Methylibium petroleiphilum PM1, Saccharomyces cerevisiae, Arabidopsis thaliana, Methanothermococcus thermolithotrophicus, Clostridium beijerinckii, Pseudomonas putida
Source: MetaCyc
The source copy stores no step order; order and directions below are inferred from shared metabolites.

Reactions in order:
1. ATP + acetate <=> ADP + acetyl phosphate (EC 2.7.2.15, 2.7.2.1; ACETATEKIN-RXN)
   enzyme: acetate kinase [Salmonella enterica], encoded by eutP (STM2469), eutQ (STM2468)
   enzyme: acetate kinase, gene not recorded
   enzyme: acetate kinase [[Clostridium] sticklandii], encoded by ackA (E3PRH0)
   enzyme: acetate kinase [Escherichia coli], encoded by purT (b1849); located in cytosol
   enzyme: acetate kinase [Thermotoga maritima], encoded by ackA (TM_0274); cofactors: Mn2+; located in cytosol
   enzyme: acetate kinase [Clostridium acetobutylicum], encoded by ackA (CA_C1743); cofactors: Mn2+; inhibited by p-hydroxymercuribenzoate, Hg2+
   enzyme: acetate kinase, gene not recorded (protein Ack); cofactors: Mg2+; inhibited by phenylglyoxal, diethylpyrocarbonate
   enzyme: acetate kinase, gene not recorded; activated by Mg2+ (allosteric)
   enzyme: acetate kinase [Escherichia coli], encoded by ackA (b2296); cofactors: Mg2+; inhibited by p-chloromercuribenzoate; located in cytosol
   enzyme: acetate kinase [Chlamydomonas reinhardtii], encoded by ACK1 (A8J000); located in chloroplast
   enzyme: acetate kinase [Clostridium kluyveri], encoded by ackA (CKL_1391)
   enzyme: acetate kinase [Mycoplasma pneumoniae], encoded by ackA (MPN_533); located in cytosol
   enzyme: acetate kinase [Methanosarcina thermophila], encoded by ack
2. acetyl phosphate + coenzyme A <=> phosphate + acetyl-CoA (EC 2.3.1.8; PHOSACETYLTRANS-RXN)
   enzyme: phosphotransacetylase [Lactobacillus sanfranciscensis], encoded by pta (Q9F1X6)
   enzyme: phosphotransacetylase [Clostridium acetobutylicum], encoded by pta (CA_C1742); activated by K+, ammonium; inhibited by Na+
   enzyme: phosphate acetyltransferase [Escherichia coli], encoded by pta (b2297); activated by phosphoenolpyruvate, pyruvate; inhibited by NADH (noncompetitive), pyruvate, NADPH (noncompetitive), phosphoenolpyruvate, ATP (noncompetitive), ADP (noncompetitive); located in cytosol
   enzyme: phosphotransacetylase, gene not recorded; cofactors: K+; inhibited by phosphate, Na+, sulfate, arsenate
   enzyme: phosphate acetyltransferase [Mycoplasma pneumoniae], encoded by pta (MPN_428); located in cytosol
   enzyme: phosphotransacetylase, gene not recorded
   enzyme: phosphate acetyltransferase [Paracoccus denitrificans], encoded by pta (P39197)
   enzyme: phosphate acetyltransferase, gene not recorded
   enzyme: phosphate acetyltransferase [Roseovarius nubinhibens], encoded by pta (A3SR26)
   enzyme: phosphate acetyltransferase [Escherichia coli], encoded by eutD (b2458); activated by pyruvate; located in cytosol
   enzyme: phosphate acetyltransferase [Chlamydomonas reinhardtii], encoded by PAT2 (A8IZZ9); located in chloroplast
   enzyme: phosphate acetyltransferase [Thermotoga maritima], encoded by pta (TM_1130); activated by Mg2+, ammonium chloride; inhibited by ammonium sulfate; located in cytosol
   enzyme: phosphate acetyltransferase [Salmonella enterica], encoded by pduL (STM2047)
   enzyme: phosphate acetyltransferase [Clostridium kluyveri], encoded by pta (A5N801)
   enzyme: phosphate acetyltransferase [Methanosarcina thermophila], encoded by pta; located in plasma membrane
3. pyruvate + coenzyme A + 2 oxidized ferredoxin [iron-sulfur] cluster <=> acetyl-CoA + CO2 + 2 reduced ferredoxin [iron-sulfur] cluster + H+ (EC 1.2.7.1; PYRUFLAVREDUCT-RXN)
   enzyme: pyruvate:ferredoxin oxidoreductase [Sulfolobus tokodaii], encoded by ST2300 (P72578); cofactors: a [4Fe-4S] iron-sulfur cluster, thiamine diphosphate, Mg2+
   enzyme: pyruvate synthase [Methanothermobacter thermautotrophicus], encoded by porA (MTH_1739) + porB (MTH_1738) + porC (MTH_1740) + porD (MTH_1740.1); cofactors: a [4Fe-4S] iron-sulfur cluster
   enzyme: pyruvate:ferredoxin oxidoreductase, gene not recorded; cofactors: thiamine diphosphate
   enzyme: pyruvate synthase, gene not recorded
   enzyme: pyruvate:ferredoxin oxidoreductase, gene not recorded (protein α subunit + β subunit); cofactors: a [4Fe-4S] iron-sulfur cluster, thiamine diphosphate; inhibited by coenzyme A (competitive)
   enzyme: pyruvate-ferredoxin oxidoreductase, gene not recorded
   enzyme: pyruvate:ferredoxin oxidoreductase [Thermotoga maritima], encoded by porA (TM_0017) + porB (TM_0018) + porC (TM_0015) + porD (TM_0016); cofactors: a [2Fe-2S] iron-sulfur cluster, a [4Fe-4S] iron-sulfur cluster, thiamine diphosphate; inhibited by nitrite
   enzyme: pyruvate:ferredoxin oxidoreductase [Trichomonas vaginalis], encoded by pfoA (Q27088); cofactors: a [4Fe-4S] iron-sulfur cluster, thiamine diphosphate; inhibited by acetyl-CoA (competitive)
   enzyme: pyruvate synthase [Clostridium acetobutylicum], encoded by pfoA (Q97GY6); cofactors: thiamine diphosphate; inhibited by coenzyme A
   enzyme: pyruvate-ferredoxin oxidoreductase, gene not recorded (protein pyruvate-ferredoxin oxidoreductase subunit); cofactors: thiamine, an iron-sulfur cluster
   enzyme: pyruvate:ferredoxin oxidoreductase [Hydrogenobacter thermophilus], encoded by porA (Q9LBF9) + porB (Q9LBF8) + porG (Q9LBF7) + porD (Q9LBG0)
   enzyme: pyruvate ferredoxin oxidoreductase, gene not recorded (protein pyruvate ferredoxin oxidoreductase α subunit + pyruvate ferredoxin oxidoreductase β subunit + pyruvate ferredoxin oxidoreductase δ subunit + pyruvate ferredoxin oxidoreductase γ subunit)
   enzyme: pyruvate:ferredoxin oxidoreductase, gene not recorded
   enzyme: pyruvate synthase [Pyrococcus furiosus], encoded by porG, porD, porB, porA
   enzyme: pyruvate synthase [Hydrogenobacter thermophilus], encoded by porE
   enzyme: pyruvate synthase [Methanococcus maripaludis], encoded by porD, porC, porB, porA
   enzyme: pyruvate synthase [Chlamydomonas reinhardtii], encoded by PFR1
4. 2 acetyl-CoA <=> acetoacetyl-CoA + coenzyme A (EC 2.3.1.16, 2.3.1.9; ACETYL-COA-ACETYLTRANSFER-RXN)
   enzyme: acetyl-CoA C-acetyltransferase [Pseudomonas simiae], encoded by PS417_10515 (A0A1N7U0F8)
   enzyme: acetyl-CoA acetyltransferase [Homo sapiens], encoded by ACAT1 (P24752); activated by Na+ (allosteric), K+ (allosteric)
   enzyme: acetyl-CoA C-acetyltransferase [Enterococcus faecalis], encoded by mvaE (Q9FD70); inhibited by coenzyme A (competitive)
   enzyme: acetyl-CoA acetyltransferase [Clostridium kluyveri], encoded by thlA1 (A5N3I5); cofactors: L-selenomethionine
   enzyme: acetyl-CoA C-acetyltransferase, gene not recorded (protein acetyl-CoA C-acetyltransferase monomer)
   enzyme: acetyl-CoA acetyltransferase [Cupriavidus necator], encoded by phbA (H16_A1438)
   enzyme: acetyl-CoA C-acetyltransferase [Cupriavidus necator], encoded by bktB (H16_A1445)
   enzyme: acetoacetyl-CoA β-ketothiolase [Metallosphaera sedula], encoded by Msed_0656 (A4YEH9)
   enzyme: acetoacetyl-CoA thiolase, gene not recorded
   enzyme: acetyl-CoA acetyltransferase [Escherichia coli], encoded by atoB (b2224); inhibited by acetoacetyl-CoA; located in cytosol
   enzyme: acetyl-CoA acetyltransferase [Cereibacter sphaeroides], encoded by phaA (Q3IZW1)
   enzyme: acetyl-CoA acetyltransferase [Homo sapiens], encoded by ACAT2 (Q9BWD1)
   enzyme: acetyl-CoA acetyltransferase [Clostridium acetobutylicum], encoded by thl (CA_C2873); inhibited by iodoacetamide, 5,5'-dithio-bis-2-nitrobenzoate, coenzyme A (competitive), ATP, butanoyl-CoA; located in cytosol
   enzyme: acetyl-CoA C-acetyltransferase [Methylibium petroleiphilum PM1], encoded by Mpe_A3367 (A2SL81)
   enzyme: acetyl-CoA acetyltransferase [Saccharomyces cerevisiae], encoded by ERG10 (YPL028W); located in cytoplasm
   enzyme: acetyl-CoA acetyltransferase [Arabidopsis thaliana], encoded by AACT2, AACT1
   enzyme: acetyl-CoA acetyltransferase [Methanothermococcus thermolithotrophicus], encoded by mvaE (A0A384E138)
   follows step 2
5. acetoacetyl-CoA + NADH + H+ <=> (S)-3-hydroxybutanoyl-CoA + NAD+ (EC 1.1.1.35; RXN-11662)
   enzyme: (S)-3-hydroxybutanoyl-CoA dehydrogeanse [Methylibium petroleiphilum PM1], encoded by mdpX (A2SP28)
   enzyme: (S)-3-hydroxybutyryl-CoA dehydrogenase [Metallosphaera sedula], encoded by Msed_0399 (A4YDS4)
   enzyme: hydroxybutyryl-coA dehydrogenase [Clostridium acetobutylicum], encoded by hbd (CA_C2708)
   enzyme: (S)-3-hydroxybutyryl-CoA dehydrogenase [Clostridium beijerinckii], encoded by hbd (Q8RMI3)
6. (S)-3-hydroxybutanoyl-CoA <=> H2O + crotonyl-CoA (EC 4.2.1.150; RXN-11667)
   enzyme: (S)-3-hydroxybutanoyl-CoA hydro-lyase (crotonoyl-CoA-forming), gene not recorded (protein enoyl-CoA hydratase subunit)
   enzyme: crotonase [Clostridium kluyveri], encoded by crt1 (A5N5C7)
   enzyme: crotonyl-CoA hydratase [Metallosphaera sedula], encoded by Msed_0399 (A4YDS4)
   enzyme: (S)-3-hydroxybutanoyl-CoA hydratase, gene not recorded (protein enoyl-CoA hydratase)
   enzyme: 3-hydroxybutyryl-CoA dehydratase [Clostridium acetobutylicum], encoded by crt (CA_C2712); inhibited by crotonyl-CoA
   enzyme: (S)-3-hydroxybutanoyl-CoA dehydrogenase [Pseudomonas putida], encoded by ech
7. crotonyl-CoA + 2 NADH + 2 oxidized ferredoxin [iron-sulfur] cluster => butanoyl-CoA + 2 NAD+ + 2 reduced ferredoxin [iron-sulfur] cluster (EC 1.3.1.109; RXN-16834)
   enzyme: butanoyl-CoA dehydrogenase (NAD+, ferredoxin), gene not recorded
8. butanoyl-CoA + phosphate <=> butanoyl phosphate + coenzyme A (EC 2.3.1.19; PHOSPHATE-BUTYRYLTRANSFERASE-RXN)
   enzyme: phosphotransbutyrylase [Clostridium acetobutylicum], encoded by ptb (CA_C3076); inhibited by NADPH, butanoyl phosphate (competitive), butanoyl-CoA (competitive), phosphate (noncompetitive), butanoyl phosphate (noncompetitive), NADP+, ATP, AMP, ADP
9. butanoyl phosphate + ADP <=> butanoate + ATP (EC 2.7.2.14, 2.7.2.7; BUTYRATE-KINASE-RXN)
   enzyme: butyrate kinase [Clostridium acetobutylicum], encoded by buk1 (CA_C3075); inhibited by iodoacetamide

Genes (42): eutP, ackA, purT, ACK1, eutQ, ack, pta, eutD, PAT2, pduL, ST2300, porA, porB, porC, porD, pfoA, porG, porE, PFR1, PS417_10515, ACAT1, mvaE, thlA1, phbA, bktB, Msed_0656, atoB, phaA, ACAT2, thl, Mpe_A3367, ERG10, AACT2, AACT1, mdpX, Msed_0399, hbd, crt1, crt, ech, ptb, buk1

Identifier: PWY-6590
Synonyms: acetobutylicum acidogenic fermentation
Pathway class: Fermentation of Pyruvate
Sub-pathways: acetate and ATP formation from acetyl-CoA I; pyruvate fermentation to butanoate
Expected taxonomic range: Bacillota
